Compound: RFamide-related peptide 3
KEGG compound C16110
Also called: RFRP-3

Properties:
  Sequence: Val Pro Asn Leu Pro Gln Arg Phe-NH2
  Type: Peptide
  Organism: Homo sapiens

Classification:
  Bioactive peptides > Neuropeptides > Other neuropeptides

Cross-references:
  PubChem: 47205420
  ChEBI: 80324
  NIKKAJI: J2.797.864I
